Data on one enzyme class from the literature (BRENDA)
Reaction: 3 nitrite + 2 H+ = 2 nitric oxide +
Natural substrates and products in Rhodnius prolixus: 3 nitrite + 2 H+ -> 2 nitric oxide + nitrate + H2O [He 2010, He 2009, Abbruzzetti 2018]
Substrates and products in Rhodnius prolixus: NP7 is unique in its ability to bind to negatively charged cell surfaces [Knipp 2007b]
Cofactors in Rhodnius prolixus: heme (nitrophorin 7 strongly favors the A orientation of the heme) [Knipp 2007a]; heme b [He 2010]; heme b (the catalytic NO2 disproportionation is supported by the ferriheme of nitrophorin 4) [He 2009]; heme b (the catalytic NO2 disproportionation is supported by the ferriheme of nitrophorin 7) [He 2009]; heme b (nitrophorins bind the heme b cofactor in the beta-barrel of their lipocalin fold, which is further anchored through a proximal histidine-Fe(III) bond. Ferriheme is not reduced by excess NO) [Knipp 2007b]; heme (the crystal structure of NP4 reveals a lipocalin-like eight-stranded beta barrel, with heme inserted into one end of the barrel) [Andersen 1998]; heme [Abbruzzetti 2018]
Function in Rhodnius prolixus: physiological function (NP7 inhibits prothrombin activation by blocking phospholipid binding sites for the prothrombinase complex on the surfaces of vesicles and activated platelets. As a NO complex, NP7 inhibits collagen and ADP-induced platelet aggregation and induces disaggregation of ADP-stimulated platelets by an NO-mediated mechanism) [Andersen 2004]
Source tissue in Rhodnius prolixus: saliva (the salivary protein binds with high affinity to anionic phospholipid membranes. The protein is apparently targeted to the negatively charged surfaces of activated platelets and other cells where it can serve as a vasodilator, antihistamine, platelet aggregation inhibitor, and anticoagulant) [Andersen 2004]; saliva [Knipp 2007a, He 2010, He 2009, Knipp 2007b, Andersen 1998, Abbruzzetti 2018]
Variants in Rhodnius prolixus: K149A (using 3:1 phosphatidylcholine:phosphatidylserine vesicles, binding is reduced by a factor of three from that observed with wild-type protein, suggesting that this region does play an important role in phospholipid binding) [Andersen 2004]; truncated mutant enzyme NP7(DELTA1-3) lacking the 0Met-Leu-Pro-Gly3 sequence, shows marked decay above 45°C. Wild-type nitrophorin 7, in contrast, is comparatively stable, and does not experience a marked signal decrease of activity at temperatures below 52°C [Knipp 2007a]; E27Q (the mutation results in progressive loss of the characteristic pH sensitivity of the ligand binding rate observed for the wild type protein) [Abbruzzetti 2018]; E27V (the mutation results in progressive loss of the characteristic pH sensitivity of the ligand binding rate observed for the wild type protein) [Abbruzzetti 2018]
Subunits in Rhodnius prolixus: x * 20600, calculated from sequence [Andersen 2004]; x * 20966, MALDI-TOF-MS [Knipp 2007b]; x * 20969, calculated from sequence [Knipp 2007b]; enzyme tends to form oligomers and precipitates at higher concentration. At concentrations of approximately 0.1-2 mM oligomers are in equilibrium with monomers. The protein oligomerizes preferably in units of trimers, hexamers, and higher oligomeric states of unidentified composition [Varghese 2013]
Molecular weight in Rhodnius prolixus: 20600 Da (x * 20600, calculated from sequence) [Andersen 2004]; 20966 Da (x * 20966, MALDI-TOF-MS) [Knipp 2007b]; 20969 Da (x * 20969, calculated from sequence) [Knipp 2007b]
pH optimum in Rhodnius prolixus: 6 [He 2010]
pI in Rhodnius prolixus: 8.72 (calculated from sequence) [Andersen 2004]
pH stability in Rhodnius prolixus: 4-5 (the enzyme-NO complex is more stable at pH 4-5 than at physiologic pH. pH. In pH 4.5 sodium acetate buffer, a complex formed by incubation with S-nitroso-N-acetylpenicillamine is stable for several hours at room temperature, is purified by gel filtration chromatography at pH 4.5, and maintains indefinitely at -20°C. Raising the pH of the complex solution by adding concentrated Tris-HCl, pH 7.5 results in dissociation of the complex over a period of 10-15 min) [Andersen 2004]; 7.5 (the enzyme-NO complex is more stable at pH 4-5 than at physiologic pH. pH. In pH 4.5 sodium acetate buffer, a complex formed by incubation with S-nitroso-N-acetylpenicillamine is stable for several hours at room temperature, is purified by gel filtration chromatography at pH 4.5, and maintains indefinitely at -20°C. Raising the pH of the complex solution by adding concentrated Tris-HCl, pH 7.5 results in dissociation of the complex over a period of 10-15 min) [Andersen 2004]
Thermal stability in Rhodnius prolixus: 45 °C (truncated mutant enzyme NP7(DELTA1-3) shows marked decay above 45°C. Wild-type nitrophorin 7, in contrast, is comparatively stable, and does not experience a marked signal decrease of activity at temperatures below 52 °C) [Knipp 2007a]; 52 °C (truncated mutant enzyme NP7(DELTA1-3) shows marked decay above 45°C. Wild-type nitrophorin 7, in contrast, is comparatively stable, and does not experience a marked signal decrease of activity at temperatures below 52 °C) [Knipp 2007a]
Stability in Rhodnius prolixus: the N-terminus of NP7 significantly stabilizes the protein fold [Knipp 2007a]; NP7 is unstable when lyophilized [Knipp 2007b]
Crystal structure in Rhodnius prolixus: protein crystals are obtained using the vapor diffusion method with the conditions containing 3.2 M ammonium phosphate (pH 7.4). X-ray crystallography of NP4 crystals soaked with nitrite reveals the formation of an eta1-N nitro complex [He 2010]; crystal structure of nitrophorin 4 at 1.5 A resolution [Andersen 1998]; solid-state NMR analysis. Enzyme tends to form oligomers and precipitates at higher concentration. At concentrations of approximately 0.1-2 mM oligomers are in equilibrium with monomers. The protein oligomerizes preferably in units of trimers, hexamers, and higher oligomeric states of unidentified composition [Varghese 2013]; mutant enzyme E27V, vapor diffusion method, using 0.33% (w/v) anthrone, 0.33% (w/v) Congo Red, 0.33% (w/v) N-(2-acetamido)-2-aminoethanesulfonic acid, 0.0 2M HEPES sodium pH 6.8 [Abbruzzetti 2018]
Cloning in Rhodnius prolixus: expressed in Escherichia coli [Andersen 2004]; expression in Escherfichia coli [Knipp 2007a]; expressed in Escherichia coli BL21(DE3) [He 2010, He 2009]; expression in Escherichia coli BL21. Expression and reconstitution method for NP7 that yields sufficient amounts of pure protein for extensive characterization [Knipp 2007b]; expression in Escherichia coli [Andersen 1998]
Purification in Rhodnius prolixus: the NP7 protein is obtained as inclusion bodies and is denatured, refolded, and reconstituted with heme as described for other nitrophorins. The refolded reconstituted protein is purified by a two-step procedure [Andersen 2004]

Enzyme: EC 1.7.6.1: nitrite dismutase.
Synonyms: nitrophorin 4, Nitrophorin 7, NP4, NP7, Prolixin S
Protein in Rhodnius prolixus: Q6PQK2 [Andersen 2004, Knipp 2007a, Knipp 2007b, Varghese 2013, Abbruzzetti 2018]; Q6PQK2, Q94734 [He 2010, He 2009]; Q94734 [Andersen 1998]
Names used in Rhodnius prolixus: Nitrophorin 7 [Andersen 2004, Knipp 2007a, He 2010, He 2009, Knipp 2007b, Varghese 2013, Abbruzzetti 2018]; NP7 [Andersen 2004, Knipp 2007a, He 2010, He 2009, Knipp 2007b, Varghese 2013, Abbruzzetti 2018]; nitrophorin 4 [He 2010, He 2009, Andersen 1998]; NP4 [He 2010, He 2009, Andersen 1998]; Prolixin S [He 2009]

References:
[Andersen 2004] Andersen, J.F.; Gudderra, N.P.; Francischetti, I.M.; Valenzuela, J.G.; Ribeiro, J.M. Recognition of anionic phospholipid membranes by an antihemostatic protein from a blood-feeding insect (2004), Biochemistry, 43, 6987-6994.
[Knipp 2007a] Knipp, M.; Yang, F.; Berry, R.E.; Zhang, H.; Shokhirev, M.N.; Walker, F.A. Spectroscopic and functional characterization of nitrophorin 7 from the blood-feeding insect Rhodnius prolixus reveals an important role of its isoform-specific N-terminus for proper protein function (2007), Biochemistry, 46, 13254-13268.
[He 2010] He, C.; Ogata, H.; Knipp, M. Formation of the complex of nitrite with the ferriheme b beta-barrel proteins nitrophorin 4 and nitrophorin 7 (2010), Biochemistry, 49, 5841-5851.
[He 2009] He, C.; Knipp, M. Formation of nitric oxide from nitrite by the ferriheme b protein nitrophorin 7 (2009), J. Am. Chem. Soc., 131, 12042-12043.
[Knipp 2007b] Knipp, M.; Zhang, H.; Berry, R.E.; Walker, F.A. Overexpression in Escherichia coli and functional reconstitution of the liposome binding ferriheme protein nitrophorin 7 from the bloodsucking bug Rhodnius prolixus (2007), Protein Expr. Purif., 54, 183-191.
[Andersen 1998] Andersen, J.F.; Weichsel, A.; Balfour, C.A.; Champagne, D.E.; Montfort, W.R. The crystal structure of nitrophorin 4 at 1.5 A resolution: transport of nitric oxide by a lipocalin-based heme protein (1998), Structure, 6, 1315-1327.
[Varghese 2013] Varghese, S.; Yang, F.; Pacheco, V.; Wrede, K.; Medvedev, A.; Ogata, H.; Knipp, M.; Heise, H. Expression, purification and solid-state NMR characterization of the membrane binding beme protein nitrophorin 7 in two electronic spin states (2013), Biochemistry, 52, 7031-7040.
[Abbruzzetti 2018] Abbruzzetti, S.; Allegri, A.; Bidon-Chanal, A.; Ogata, H.; Soavi, G.; Cerullo, G.; Bruno, S.; Montali, C.; Luque, F.J.; Viappiani, C. Electrostatic tuning of the ligand binding mechanism by Glu27 in nitrophorin 7 (2018), Sci. Rep., 8, 10855 .